ANP32A: innate immunity interactions
Curated in InnateDB. Organism: Homo sapiens.

- Cleavage reaction involving ANP32A and GZMA (protein cleavage; GZMA as enzyme, ANP32A as enzyme target). protease assay, lymphocyte, chronic myeloid leukemia cell, PMID 9647220
- SET interacts with ANP32A (physical association). coimmunoprecipitation, PMID 11555662; affinity chromatography technology, PMID 17142970; affinity chromatography technology, PMID 11163245